Compound: 6-(2-Methoxyvinyl)benzo[1,3]dioxole-5-carboxylic acid
KEGG compound C12264

Properties:
- Formula: C11H10O5
- Exact mass: 222.0528
- Mol weight: 222.1941

Cross-references:
- PubChem: 14409
- ChEBI: 31140
- NIKKAJI: J1.811.910B
